TRMT2A: innate immunity interactions
Curated in InnateDB. Organism: Homo sapiens.

- APP interacts with TRMT2A (physical association). protein array, PMID 21832049
- Complex of 13 interactors (physical association). anti tag coimmunoprecipitation, epithelial cell, embryonic kidney cell line, PMID 21903422
- Complex of 6 interactors (physical association). anti tag coimmunoprecipitation, epithelial cell, embryonic kidney cell line, PMID 21903422